PES1
Organism: Homo sapiens
Identifier: O00541
Protein name: Pescadillo homolog

Regulation collected from pathway and interaction resources:
1. AR (Androgen receptor) regulates transcription of PES1 [HTRIdb; PMID 20610535]
2. FOS (Protein c-Fos) induces transcription of PES1 [ExTRI, NTNU.Curated, PAZAR, DoRothEA confidence D; PMID 22860098]
3. HIF1A (Hypoxia-inducible factor 1-alpha) regulates transcription of PES1 [HTRIdb, JASPAR, PAZAR, DoRothEA confidence C; PMID 19828020]
4. JUN (Transcription factor Jun) induces transcription of PES1 [ExTRI, NTNU.Curated; PMID 22860098]
5. JUNB (Transcription factor JunB) induces transcription of PES1 [ExTRI, NTNU.Curated; PMID 22860098]
6. JUND (Transcription factor JunD) induces transcription of PES1 [ExTRI, NTNU.Curated; PMID 22860098]
7. Binding partners, no direction known: BOP1 [HINT, HPRD, IntAct; PMID 15225545, 16043514, 33961781, 35271311, 37410842]; WDR12 [HINT, IntAct; PMID 16043514, 33961781, 35271311, 37410842, 30021884]

Intercellular roles and location: intracellular